Ortholog: histone deacetylase 11
KEGG ortholog K11418
Symbol: HDAC11
EC: 3.5.1.98

Pathways
Neutrophil extracellular trap formation (map04613)
Alcoholism (map05034)
Viral carcinogenesis (map05203)

Functional classification
KEGG Orthology (KO) > Brite Hierarchies > Protein families: genetic information processing > Chromosome and associated proteins
Enzymes > 3. Hydrolases > 3.5  Acting on carbon-nitrogen bonds, other than peptide bonds > 3.5.1  In linear amides > 3.5.1.98  histone deacetylase
Chromosome and associated proteins > Eukaryotic type > Histone modification proteins > HDACs (histone deacetylases) > Class IV HDACs

Genes in model organisms
Homo sapiens (human): HDAC11
Mus musculus (house mouse): Hdac11
Drosophila melanogaster (fruit fly): HDAC11
Caenorhabditis elegans (nematode): hda-11
Arabidopsis thaliana (thale cress): HDA2
Rattus norvegicus (rat): Hdac11
Danio rerio (zebrafish): hdac11
Oryza sativa japonica (Japanese rice): 4341352

Cross-references
GO: 0004407

References
Gao L et al. Cloning and functional characterization of HDAC11, a novel member of the human histone deacetylase family. J Biol Chem 277:25748-55 (2002) doi:10.1074/jbc.M111871200
